MNXR193940: reaction in the MetaNetX namespace

Reaction: a holo-[RedO prolyl-carrier protein] + a [RedX acyl-carrier protein]-(1H-pyrrole-2-carbonyl)-L-cysteine = a 1H-pyrrole-2-carbonyl-[RedO prolyl-carrier protein] + a [RedX protein]-L-cysteine
Mass and charge balanced.
Compounds:
- a holo-[RedO prolyl-carrier protein] (MNXM1134430; metacycM:Holo-RedO), C14H25N3O8PS*2, charge -1, SMILES [*]N[C@@H](COP(=O)([O-])OCC(C)(C)[C@@H](O)C(=O)NCCC(=O)NCCS)C([*])=O
- a [RedX acyl-carrier protein]-(1H-pyrrole-2-carbonyl)-L-cysteine (MNXM1134749; metacycM:RedX-pyrrole-2-carboxylate), C8H8N2O2S*2, charge 0, SMILES [*]N[C@@H](CSC(=O)C1=CC=CN1)C([*])=O
- a 1H-pyrrole-2-carbonyl-[RedO prolyl-carrier protein] (MNXM1134746; metacycM:RedO-pyrrole-2-carboxylate), C19H28N4O9PS*2, charge -1, SMILES [*]N[C@@H](COP(=O)([O-])OCC(C)(C)[C@@H](O)C(=O)NCCC(=O)NCCSC(=O)C1=CC=CN1)C([*])=O
- a [RedX protein]-L-cysteine (MNXM1134748; metacycM:RedX-L-cysteine), C3H5NOS*2, charge 0, SMILES [*]N[C@@H](CS)C([*])=O

The same reaction in each source database:
- MetaCyc RXN1A0-6110: a 1H-pyrrole-2-carbonyl-[RedO prolyl-carrier protein] + a [RedX protein]-L-cysteine => a [RedX acyl-carrier protein]-(1H-pyrrole-2-carbonyl)-L-cysteine + a holo-[RedO prolyl-carrier protein]
